Lomustine
Homo sapiens, Comparative Toxicogenomics Database, MeSH D008130

Lomustine results in increased expression of protein:
- CDKN1A, DDIT3 (PMID 27358234)
- ABCB1 (PMID 15239124)
- POLH (PMID 25125662)

Lomustine results in decreased expression of mRNA:
- ACE2 (PMID 32808185)
- SOCS1 (PMID 17374387)

Lomustine results in increased expression of mRNA:
- CDKN1A (PMID 24211769)
- POLH (PMID 25125662)

Interactions in context:
- INA affects the susceptibility to [Procarbazine co-treated with Lomustine co-treated with Vincristine] (PMID 21246521)
- MGMT mRNA results in decreased susceptibility to Lomustine (PMID 15448748)
- MGMT protein affects the susceptibility to [Procarbazine co-treated with Lomustine co-treated with Vincristine] (PMID 16033832)
- pifithrin inhibits the reaction [Lomustine results in increased expression of POLH protein] (PMID 25125662)
- POLH protein results in decreased susceptibility to Lomustine (PMID 25125662)
- STMN1 mRNA affects the susceptibility to Lomustine (PMID 17440165)

Effects on cell and tissue processes:
- Lomustine results in increased positive regulation of cell death, in Neuroglia, Cell Line, Tumor (PMID 25125662)
- POLH protein inhibits the reaction [Lomustine results in increased positive regulation of cell death], in Neuroglia, Cell Line, Tumor (PMID 25125662)
